MNXR159548: reaction in the MetaNetX namespace

Reaction: Mycobactin with malonyl group + NAD(+) + 6 H2O = N6-Hydroxy-L-lysine + N6-Hydroxy-L-lysine coupled to malonyl group + NADH + L-threonine + acetoacetate + salicylate
Not balanced or not checked.
Compounds:
- Mycobactin with malonyl group (MNXM1093349; biggM:mcbtm)
- NAD(+) (MNXM8; chebi:57540), C21H26N7O14P2, charge -1, SMILES NC(=O)C1=CC=C[N+]([C@@H]2O[C@H](COP(=O)([O-])OP(=O)([O-])OC[C@H]3O[C@@H](N4C=NC5=C4N=CN=C5N)[C@H](O)[C@@H]3O)[C@@H](O)[C@H]2O)=C1
- H2O (WATER; mnx:WATER), H2O, charge 0, SMILES [H]O[H]
- N6-Hydroxy-L-lysine (MNXM1093410; biggM:n6hlys)
- N6-Hydroxy-L-lysine coupled to malonyl group (MNXM1093411; biggM:n6hlysmal)
- NADH (MNXM10; chebi:57945), C21H27N7O14P2, charge -2, SMILES NC(=O)C1=CN([C@@H]2O[C@H](COP(=O)([O-])OP(=O)([O-])OC[C@H]3O[C@@H](N4C=NC5=C4N=CN=C5N)[C@H](O)[C@@H]3O)[C@@H](O)[C@H]2O)C=CC1
- L-threonine (MNXM142; chebi:57926), C4H9NO3, charge 0, SMILES C[C@@H](O)[C@H]([NH3+])C(=O)[O-]
- acetoacetate (MNXM729595; chebi:13705), C4H5O3, charge -1, SMILES CC(=O)CC(=O)[O-]
- salicylate (MNXM730078; chebi:30762), C7H5O3, charge -1, SMILES O=C([O-])C1=C(O)C=CC=C1

The same reaction in each source database:
- BiGG MBTA3: 6 H2O H2O + Nicotinamide adenine dinucleotide + Mycobactin with malonyl group = Acetoacetate + 3 H+ + Nicotinamide adenine dinucleotide - reduced + L-Threonine + Salicylate + N6-Hydroxy-L-lysine coupled to malonyl group + N6-Hydroxy-L-lysine
